# PaaR regulon

Organism: Nocardia farcinica IFM 10152
Source: RegPrecise 3
Regulator type: Transcription factor
Regulation mode: repressor
Size: 15 genes in 4 operons
Method: comparative genomics reconstruction; positions are relative to the first gene's start codon

Regulated operons:
- paaQ. Site: ACTGACCGAACAGTCGGTAATA at -78 (score 5.8). Genes: paaQ (nfa20960): Transcriptional regulator, AraC family.
- paaJ-paaF-paaH-paaG-paaA-paaB-paaC-paaD-paaE-paaK. Site: ACTGACCGAATGTTCGGTAATA at -49 (score 5.9). Genes: paaJ (nfa21570): Beta-ketoadipyl CoA thiolase (EC 2.3.1.-); paaF (nfa21580): Enoyl-CoA hydratase (EC 4.2.1.17); paaH (nfa21590): 3-hydroxybutyryl-CoA dehydrogenase (EC 1.1.1.157); paaG (nfa21600): Enoyl-CoA hydratase (EC 4.2.1.17); paaA (nfa21610): Phenylacetate-CoA oxygenase, PaaA subunit; paaB (nfa21620): Phenylacetate-CoA oxygenase, PaaB subunit; paaC (nfa21630): Phenylacetate-CoA oxygenase, PaaC subunit; paaD (nfa21640): Phenylacetate-CoA oxygenase, PaaD subunit; paaE (nfa21650): Probable phenylacetic acid degradation NADH oxidoreductase paaE (EC 1.-.-.-); paaK (nfa21660): Phenylacetate-coenzyme A ligase (EC 6.2.1.30).
- paaZ-ethD-paaI. Site: ACCGACCGAATGTTCAGTTGAA at -32 (score 5.3). Genes: paaZ (nfa21550): Aldehyde dehydrogenase (EC 1.2.1.3), PaaZ; ethD (nfa21540): Possible ethyl tert-butyl ether degradation protein EthD; paaI (nfa21530): Phenylacetic acid degradation protein PaaI, thioesterase.
- paaR. Site: TATTACCGAACATTCGGTCAGT at -81 (score 5.9). Genes: paaR (nfa21560): Transcriptional regulator of phenylacetic acid degradation, TetR family.

Biological process: Phenylacetic acid degradation
Effector: Phenylacetyl-CoA
Regulator family: TetR
Regulator locus tag: nfa21560
Regulog: PaaR - Nocardiaceae
